EC 4.2.3.151: pentamethylcyclopentadecatrienol synthase

Reaction catalysed:
- (2E,6E,10E)-geranylgeranyl diphosphate + H2O = (1S,4E,8E,12E)-2,2,5,9,13-pentamethylcyclopentadeca-4,8,12-trien-1-ol + diphosphate
Comments:
- Isolated from the bacterium Streptomyces sp. SANK 60404.
- This trifunctional enzyme also produces (R)-nephthenol and (R)-cembrene A (cf. EC 4.2.3.149 and EC 4.2.3.150).
Class: Lyases (EC 4.-.-.-) > Carbon-oxygen lyases (EC 4.2.-.-) > Acting on phosphates (EC 4.2.3.-)
Rhea reactions: (2E,6E,10E)-geranylgeranyl diphosphate + H2O = (1S,4E,8E,12E)-2,2,5,9,13-pentamethylcyclopentadeca-4,8,12-trien-1-ol + diphosphate (RHEA:43000)
Cofactors recorded on its proteins: Mg(2+) (1)

Swiss-Prot proteins (1 in 1 organisms):
- Streptomyces sp: dtcycB (M1VDX3)
